EFHC1 (Homo sapiens): relations recorded in Comparative Toxicogenomics Database
Pathway Commons computed the links between genes from records about chemicals. Many just mean that two genes share a chemical or a treatment in the cited papers.

EFHC1 has its expression controlled by NOG [PMID 27188386].
EFHC1 is affected by (-)-demecolcine [PMID 23649840]; (-)-epigallocatechin 3-gallate [PMID 22079256]; CGP 52608 [PMID 28238834]; Selenium [PMID 19244175]; Vitamin E [PMID 19244175]; acrolein [PMID 32699268]; alpha-pinene [PMID 32699268]; benzo[a]pyrene [PMID 27901495]; benzo[a]pyrene diol epoxide I [PMID 20018196]; bis(2-ethylhexyl) phthalate [PMID 31163220]; bisphenol A [PMID 22576693, 25181051, 29097150, 31601247]; copper(II) sulfate [PMID 19549813]; cyclosporin A [PMID 20106945]; dorsomorphin [PMID 27188386]; doxorubicin [PMID 29803840]; ethyl methanesulfonate [PMID 23649840]; formaldehyde [PMID 23649840]; fulvestrant [PMID 31601247]; methyl methanesulfonate [PMID 23649840, 26011545]; methylmercury chloride [PMID 28001369]; nickel atom [PMID 24768652, 25583101]; nickel sulfate [PMID 22714537]; ozone [PMID 32699268]; paracetamol [PMID 21420995]; potassium chromate [PMID 22079256].
EFHC1 is affected by rotenone [PMID 29955902]; silicon dioxide [PMID 25351596]; sunitinib [PMID 31533062]; trichostatin A [PMID 24935251, 26272509, 27188386]; tunicamycin [PMID 22378314]; valproic acid [PMID 23179753, 24383497, 25979313, 28001369]; volatile organic compound [PMID 32699268].
EFHC1 is in a complex with RORA.